N-(2-(4-bromocinnamylamino)ethyl)-5-isoquinolinesulfonamide
organism not stated, Comparative Toxicogenomics Database, MeSH C063509

N-(2-(4-bromocinnamylamino)ethyl)-5-isoquinolinesulfonamide results in decreased activity of protein:
- PRKCA (PMID 17222050)

Interactions in context:
- N-(2-(4-bromocinnamylamino)ethyl)-5-isoquinolinesulfonamide inhibits the reaction [Lead results in decreased expression of GUCY1B1 protein] (PMID 12761246)
- N-(2-(4-bromocinnamylamino)ethyl)-5-isoquinolinesulfonamide inhibits the reaction [Gabapentin results in increased activity of KCNJ1 protein] (PMID 18311184)
- N-(2-(4-bromocinnamylamino)ethyl)-5-isoquinolinesulfonamide inhibits the reaction [[PRKACA protein mutant form co-treated with Testosterone] results in increased chemical synthesis of Progesterone] (PMID 18535249)
- N-(2-(4-bromocinnamylamino)ethyl)-5-isoquinolinesulfonamide inhibits the reaction [Colforsin affects the activity of TRPV1 protein] (PMID 14506258)

Effects on cell and tissue processes:
- N-(2-(4-bromocinnamylamino)ethyl)-5-isoquinolinesulfonamide affects negative regulation of cAMP-dependent protein kinase activity (PMID 23284918)
- N-(2-(4-bromocinnamylamino)ethyl)-5-isoquinolinesulfonamide affects negative regulation of ERK1 and ERK2 cascade (PMID 23284918)
